Regulator: STAT5A (signal transducer and activator of transcription 5A) (part 2 of 2)
Species: Homo sapiens
Database: CollecTRI2
Regulator class: DNA-binding transcription factor
Content: signed links from curated resources and from text mining of abstracts (ExTRI2); counts in brackets are statements of an increase or a decrease

Activated targets, continued:
- HSD3B1: ExTRI2; PMID 10406460, 12697691
- CSF2 (colony stimulating factor 2): ExTRI2, CytReg, NTNU Curated (9 up, 0 down); PMID 24204704, 18945591, 26512207, 24944195, 37864908, 25725100, 18089573, 35926458 and 2 more
- CD24: ExTRI2; PMID 20547543, 21750145
- STK35: ExTRI2; PMID 29414823
- CCND1: ExTRI2, TRRUST, TFactS, NTNU Curated, DoRothEA_A (40 up, 0 down); PMID 14645506, 18024957, 22018398, 19426693, 23504816, 10964754, 10064602, 15885880 and 30 more
- BIRC5: ExTRI2 (2 up, 1 down); PMID 34650929, 26099856
- IRF5: SIGNOR (2 up, 0 down); PMID 25506346
- PTTG1: ExTRI2, GEREDB (2 up, 0 down); PMID 20621061
- IL4: ExTRI2, CytReg (10 up, 1 down); PMID 23727894, 18820682, 16434616, 14614860, 17041005, 25204776, 10666213, 28096407 and 4 more
- PSAP: ExTRI2, TFactS; PMID 16293640
- PIM2: ExTRI2, SIGNOR (5 up, 0 down); PMID 16146838, 15769897, 31068472, 25111583
- MMP7: ExTRI2; PMID 33194732
- CCR3: ExTRI2; PMID 32323817
- IGHD: ExTRI2; PMID 19946273
- WNT5A: ExTRI2; PMID 15579639
- PBXIP1: ExTRI2; PMID 34668648
- ALDH1A2: ExTRI2; PMID 26770182
- CHORDC1: TFactS; PMID 16293640
- PTHLH: ExTRI2; PMID 30097435
- ACOX1: ExTRI2 (2 up, 0 down); PMID 32207362, 16650827
- LTA: ExTRI2, GEREDB (3 up, 0 down); PMID 9541574, 25915535
- MIR28: ExTRI2 (3 up, 0 down); PMID 24681953, 20445018
- SOCS3: ExTRI2, TFactS, SIGNOR (22 up, 3 down); PMID 10359822, 12468433, 21368206, 15778369, 12091337, 19115200, 11279166, 17609438 and 15 more
- PDK4 (pyruvate dehydrogenase kinase 4): ExTRI2, NTNU Curated (7 up, 0 down); PMID 17360981, 22698918, 31732953
- MIR135A2 (microRNA 135a-2): ExTRI2; PMID 27276245
- JAK2: ExTRI2; PMID 31548294, 22090359
- EREG: ExTRI2; PMID 28278176, 12642867
- CCL3: ExTRI2; PMID 24006458
- BCL2L12: ExTRI2; PMID 29621521, 26260387
- PRDM14: ExTRI2; PMID 29024936
- GATA1: ExTRI2 (2 up, 0 down); PMID 18436865, 20339093
- FOXP3: ExTRI2, NTNU Curated (41 up, 3 down); PMID 17182565, 24298014, 17227828, 30912768, 18270368, 16645171, 17130555, 29282311 and 35 more
- SALL3 (spalt like transcription factor 3): ExTRI2; PMID 28794449
- SLC30A2: ExTRI2, NTNU Curated (2 up, 0 down); PMID 20133611, 19494234, 25016022
- SFTPB: ExTRI2; PMID 21317380
- MIR155HG: ExTRI2 (2 up, 0 down); PMID 23676217
- PBK: ExTRI2 (3 up, 0 down); PMID 34788229
- PADI3: ExTRI2 (3 up, 0 down); PMID 26799659
- TGFB1: ExTRI2 (3 up, 4 down); PMID 31911557, 29402841, 19332876, 27611075
- GATM: ExTRI2; PMID 34635505
- TOPBP1: ExTRI2 (3 up, 0 down); PMID 26695634, 30631149
- IRF1: ExTRI2, GEREDB, NTNU Curated, DoRothEA_A (3 up, 3 down); PMID 9341115, 9806359, 10391680, 7479881, 15389562, 9181466
- DNMT1: ExTRI2; PMID 24464786
- CTNNB1: ExTRI2 (2 up, 0 down); PMID 33194732, 18271926
- PPM1D (protein phosphatase, Mg2+/Mn2+ dependent 1D): ExTRI2 (2 up, 0 down); PMID 10553950
- CXCL8: ExTRI2 (3 up, 0 down); PMID 24133578, 24796790, 37920458
- HNRNPKP2 (heterogeneous nuclear ribonucleoprotein K pseudogene 2): ExTRI2; PMID 28403883
- CCL11: ExTRI2; PMID 20169197
- FOSL2: ExTRI2, NTNU Curated (3 up, 0 down); PMID 24587342, 35670841
- PML: ExTRI2; PMID 20969928, 11167825
- CYP7A1 (cytochrome P450 family 7 subfamily A member 1): ExTRI2 (2 up, 0 down); PMID 19815588
- HBA1: SIGNOR (2 up, 0 down); PMID 9168989
- DIO2: ExTRI2; PMID 16728495
- MITF: ExTRI2 (3 up, 0 down); PMID 23871207, 26972050, 31547367
- DLL4: ExTRI2 (2 up, 0 down); PMID 24367028, 29348460
- BCL10: ExTRI2 (2 up, 0 down); PMID 19709433
- FCER2: ExTRI2; PMID 14519766
- CCL2: ExTRI2, GEREDB (5 up, 0 down); PMID 18089573, 24133578

Repressed targets (96):
- CDH1 (cadherin 1): ExTRI2 (3 up, 2 down); PMID 19290007, 15592524, 26362718, 12529425, 18271926, 19047094
- PIP (prolactin induced protein): ExTRI2 (1 up, 1 down); PMID 37759471, 19262752, 25472539, 20881248, 12089361
- GLRX (glutaredoxin): ExTRI2; PMID 27566554
- SATB1 (SATB homeobox 1): ExTRI2 (0 up, 3 down); PMID 29751003, 30032787
- GP1BA (glycoprotein Ib platelet subunit alpha): ExTRI2; PMID 18436865
- STAT1 (signal transducer and activator of transcription 1): ExTRI2 (0 up, 2 down); PMID 16169484, 17640041
- IKZF2 (IKAROS family zinc finger 2): ExTRI2; PMID 36644879
- CCN2 (cellular communication network factor 2): ExTRI2 (1 up, 1 down); PMID 35143864, 28692941
- CCND3 (cyclin D3): ExTRI2, GEREDB, DoRothEA_A (1 up, 1 down); PMID 19734904
- FCMR (Fc mu receptor): ExTRI2; PMID 22675200
- BCL2A1 (BCL2 related protein A1): ExTRI2 (2 up, 1 down); PMID 35114569, 35294914
- CCL1 (C-C motif chemokine ligand 1): ExTRI2, GEREDB (1 up, 5 down); PMID 18981157, 4291680
- NR3C1 (nuclear receptor subfamily 3 group C member 1): ExTRI2 (1 up, 2 down); PMID 11435608, 23704351
- HAMP (hepcidin antimicrobial peptide): ExTRI2 (0 up, 2 down); PMID 37413927, 24376517
- CAT (catalase): ExTRI2; PMID 27566554
- NR3C2 (nuclear receptor subfamily 3 group C member 2): GEREDB; PMID 10418993
- BCL2L11 (BCL2 like 11): ExTRI2 (3 up, 2 down); PMID 22711600, 30154155, 24825007, 35354799, 35734930, 15048088
- IRF8 (interferon regulatory factor 8): ExTRI2 (0 up, 12 down); PMID 24753251, 27769062, 18342552, 36471114, 29463562, 24155889, 22634617
- PCK1 (phosphoenolpyruvate carboxykinase 1): ExTRI2, NTNU Curated; PMID 22977252, 37595871
- RBP1 (retinol binding protein 1): ExTRI2; PMID 22308028
- CXCL13 (C-X-C motif chemokine ligand 13): ExTRI2; PMID 26541894
- PTPRJ (protein tyrosine phosphatase receptor type J): ExTRI2; PMID 27666490
- DNMT3A (DNA methyltransferase 3 alpha): ExTRI2, SIGNOR (5 up, 1 down); PMID 26059451, 34773997
- MEF2C (myocyte enhancer factor 2C): ExTRI2, SIGNOR, Pavlidis2021 (0 up, 5 down); PMID 21261500
- GFI1 (growth factor independent 1 transcriptional repressor): ExTRI2; PMID 27634378
- CASP3 (caspase 3): ExTRI2; PMID 24597613, 32468040
- BATF (basic leucine zipper ATF-like transcription factor): ExTRI2; PMID 22318729
- MAPK1 (mitogen-activated protein kinase 1): ExTRI2; PMID 35075244
- ALK (ALK receptor tyrosine kinase): ExTRI2, NTNU Curated (0 up, 3 down); PMID 17922009, 19393833
- DCN (decorin): ExTRI2 (2 up, 1 down); PMID 15927792, 24204704
- CD46 (CD46 molecule): ExTRI2; PMID 32869896
- CKS1B (CDC28 protein kinase regulatory subunit 1B): ExTRI2 (1 up, 1 down); PMID 34650929
- STAT3 (signal transducer and activator of transcription 3): ExTRI2 (2 up, 4 down); PMID 10558875, 16293640, 33968586, 19332876, 17640041
- ESR2 (estrogen receptor 2): ExTRI2, DoRothEA_A (2 up, 1 down); PMID 11731618, 12642867, 11181541
- BCL6 (BCL6 transcription repressor): ExTRI2, TRRUST, TFactS, GEREDB, NTNU Curated, DoRothEA_A (5 up, 30 down); PMID 23716595, 16819511, 15711548, 20498019, 20124477, 19406940, 22018398, 37681868 and 21 more
- IGFBP7 (insulin like growth factor binding protein 7): ExTRI2; PMID 26387651
- PAK1 (p21 (RAC1) activated kinase 1): ExTRI2; PMID 30784762
- CCL8 (C-C motif chemokine ligand 8): ExTRI2, GEREDB (2 up, 1 down); PMID 18981157, 4291680
- CDKN1B (cyclin dependent kinase inhibitor 1B): ExTRI2 (2 up, 3 down); PMID 30185437, 19364496, 19290007, 19047679, 20196786, 10951574
- SLC7A6 (solute carrier family 7 member 6): ExTRI2; PMID 35314791
- NLRP3 (NLR family pyrin domain containing 3): ExTRI2; PMID 36905318
- MMP2 (matrix metallopeptidase 2): ExTRI2 (1 up, 3 down); PMID 32872372, 17438530, 36524006, 35143864, 34210352
- CUX2 (cut like homeobox 2): ExTRI2; PMID 28694329, 26218442
- SLC7A11 (solute carrier family 7 member 11): ExTRI2 (1 up, 1 down); PMID 25896132, 27513743, 28202313
- TIMP2 (TIMP metallopeptidase inhibitor 2): ExTRI2; PMID 35143864
- RARA (retinoic acid receptor alpha): ExTRI2 (3 up, 1 down); PMID 12393611, 22308028
- PTPN6 (protein tyrosine phosphatase non-receptor type 6): ExTRI2; PMID 36694114
- CD36 (CD36 molecule (CD36 blood group)): ExTRI2; PMID 21679697
- DLX5 (distal-less homeobox 5): ExTRI2 (0 up, 4 down); PMID 30429452
- EPO (erythropoietin): ExTRI2; PMID 17548578
- FASN (fatty acid synthase): ExTRI2, NTNU Curated (1 up, 3 down); PMID 15983196, 31646566, 29097254
- CSF3 (colony stimulating factor 3): ExTRI2; PMID 17710127
- IL21 (interleukin 21): ExTRI2; PMID 22318729
- TSC22D1 (TSC22 domain family member 1): ExTRI2; PMID 21943131
- FOXO3 (forkhead box O3): ExTRI2; PMID 30964175
- SNAI1 (snail family transcriptional repressor 1): ExTRI2; PMID 18271926
- FABP4 (fatty acid binding protein 4): ExTRI2 (1 up, 1 down); PMID 31732953, 12683938
- SREBF1 (sterol regulatory element binding transcription factor 1): ExTRI2 (1 up, 1 down); PMID 31409773, 21725989
- CCL7 (C-C motif chemokine ligand 7): ExTRI2; PMID 4291680
- GSK3B (glycogen synthase kinase 3 beta): ExTRI2; PMID 28488208
- LGR5 (leucine rich repeat containing G protein-coupled receptor 5): ExTRI2 (1 up, 1 down); PMID 21706029, 33194732
- DCTN6 (dynactin subunit 6): ExTRI2; PMID 19290007, 16632470, 20196786
- FLT3 (fms related receptor tyrosine kinase 3): ExTRI2; PMID 28390194
- NPM1 (nucleophosmin 1): ExTRI2, NTNU Curated (0 up, 3 down); PMID 17922009, 28005077, 19393833
- PTEN (phosphatase and tensin homolog): ExTRI2; PMID 26059451
- CENPF (centromere protein F): ExTRI2; PMID 34857915
- GDE1 (glycerophosphodiester phosphodiesterase 1): ExTRI2; PMID 32024878
- LEPR (leptin receptor): ExTRI2; PMID 24327955, 16698021
- SUMO1 (small ubiquitin like modifier 1): ExTRI2, TRRUST; PMID 22723377
- TP53BP1 (tumor protein p53 binding protein 1): ExTRI2; PMID 30988120
- LEF1 (lymphoid enhancer binding factor 1): ExTRI2, NTNU Curated (0 up, 3 down); PMID 24394665
- MDC1 (mediator of DNA damage checkpoint 1): ExTRI2; PMID 30988120
- SPI1 (Spi-1 proto-oncogene): ExTRI2; PMID 21602494
- IGFBP3 (insulin like growth factor binding protein 3): ExTRI2 (0 up, 2 down); PMID 35871161
- ARG1 (arginase 1): ExTRI2; PMID 37153611
- CASP7 (caspase 7): ExTRI2 (0 up, 2 down); PMID 35871161
- IL1B (interleukin 1 beta): ExTRI2 (1 up, 1 down); PMID 24925029, 32298872
- IL17A (interleukin 17A): ExTRI2 (2 up, 9 down); PMID 22993203, 21278738, 30150979, 37244461, 35006414, 29794014, 34348976, 30405606 and 8 more
- ACO1 (aconitase 1): ExTRI2, NTNU Curated (5 up, 4 down); PMID 21359952, 16886906
- PRDM1 (PR/SET domain 1): ExTRI2 (1 up, 1 down); PMID 27436361, 22318729, 31405974
- MAF (MAF bZIP transcription factor): ExTRI2, Pavlidis2021 (3 up, 1 down); PMID 21876034, 30185773, 22318729
- CEBPD (CCAAT enhancer binding protein delta): ExTRI2; PMID 36045134
- BAX (BCL2 associated X, apoptosis regulator): ExTRI2 (1 up, 1 down); PMID 17471233, 30516071
- CDKN2B (cyclin dependent kinase inhibitor 2B): ExTRI2, TRRUST (5 up, 1 down); PMID 22723377, 21038417
- ADIPOQ (adiponectin, C1Q and collagen domain containing): ExTRI2 (0 up, 2 down); PMID 26601851, 23081744, 21494231
- ISG20 (interferon stimulated exonuclease gene 20): ExTRI2; PMID 34078871
- FOXO1 (forkhead box O1): ExTRI2 (0 up, 2 down); PMID 25231457, 18599550
- AQP4 (aquaporin 4): ExTRI2 (0 up, 2 down); PMID 36195691
- ATM (ATM serine/threonine kinase): ExTRI2 (1 up, 1 down); PMID 30988120, 28271657, 25673709
- MAP2K2 (mitogen-activated protein kinase kinase 2): ExTRI2; PMID 35075244
- MMP9 (matrix metallopeptidase 9): ExTRI2 (1 up, 1 down); PMID 35143864, 32633727
- CCNG2 (cyclin G2): ExTRI2; PMID 17548578
- CYP19A1 (cytochrome P450 family 19 subfamily A member 1): ExTRI2 (0 up, 2 down); PMID 28606561
- CXCR5 (C-X-C motif chemokine receptor 5): ExTRI2; PMID 22318729
- MYLK3 (myosin light chain kinase 3): ExTRI2 (0 up, 3 down); PMID 22228679
- NDC80 (NDC80 kinetochore complex component): ExTRI2 (1 up, 1 down); PMID 34650929

Targets with no sign in the literature, given a positive sign by the database's default rules (79):
- ATF3 (activating transcription factor 3): ExTRI2; PMID 33990690
- BARD1 (BRCA1 associated RING domain 1): ExTRI2; PMID 28005077
- BCKDHB (branched chain keto acid dehydrogenase E1 subunit beta): ExTRI2; PMID 28982698
- BRCA1 (BRCA1 DNA repair associated): ExTRI2; PMID 28005077
- CCNA2 (cyclin A2): ExTRI2; PMID 12217382
- CCR2 (C-C motif chemokine receptor 2): ExTRI2; PMID 34499622
- CDH2 (cadherin 2): ExTRI2; PMID 26362718
- CIDEC (cell death inducing DFFA like effector c): ExTRI2; PMID 30400015
- CIITA (class II major histocompatibility complex transactivator): ExTRI2; PMID 19224634
- CXCL3 (C-X-C motif chemokine ligand 3): ExTRI2; PMID 29749505
- CXCR4 (C-X-C motif chemokine receptor 4): ExTRI2; PMID 27018255, 28403883, 31434952
- CYP2A13 (cytochrome P450 family 2 subfamily A member 13): ExTRI2; PMID 11562369
- DGCR2 (DiGeorge syndrome critical region gene 2): ExTRI2; PMID 26512207
- DLAT (dihydrolipoamide S-acetyltransferase): ExTRI2; PMID 21036145
- DLL1 (delta like canonical Notch ligand 1): NTNU Curated; PMID 12697691
- DNAJC6 (DnaJ heat shock protein family (Hsp40) member C6): ExTRI2; PMID 24497979
- DPYSL2 (dihydropyrimidinase like 2): ExTRI2; PMID 36621846
- EGFR (epidermal growth factor receptor): TFactS
- EGR1 (early growth response 1): ExTRI2; PMID 8977235
- EIF4EBP1 (eukaryotic translation initiation factor 4E binding protein 1): ExTRI2; PMID 25468562
- EPAS1 (endothelial PAS domain protein 1): ExTRI2; PMID 21263150, 26331539
- FN1 (fibronectin 1): ExTRI2; PMID 26362718
- FUT4 (fucosyltransferase 4): ExTRI2; PMID 30670049
- GAB2 (GRB2 associated binding protein 2): ExTRI2; PMID 20161778
- GAS1 (growth arrest specific 1): ExTRI2; PMID 16155412
- GAS2 (growth arrest specific 2): ExTRI2, NTNU Curated; PMID 12869589, 27769062
- GATA2 (GATA binding protein 2): ExTRI2; PMID 25801432
- GFAP (glial fibrillary acidic protein): ExTRI2; PMID 36078069
- GFRA2 (GDNF family receptor alpha 2): ExTRI2; PMID 34903841
- GGH (gamma-glutamyl hydrolase): ExTRI2; PMID 8892312
- GTF2A2 (general transcription factor IIA subunit 2): ExTRI2; PMID 24681953
- HAND2 (heart and neural crest derivatives expressed 2): ExTRI2; PMID 37314436
- HMOX1 (heme oxygenase 1): ExTRI2; PMID 27447561
- HRH1 (histamine receptor H1): ExTRI2, TRRUST; PMID 24535227
- IL17F (interleukin 17F): ExTRI2; PMID 37244461, 35006414
- IL1RN (interleukin 1 receptor antagonist): ExTRI2; PMID 30563983
- ITGAV (integrin subunit alpha V): ExTRI2; PMID 34195187
- KISS1 (KiSS-1 metastasis suppressor): ExTRI2; PMID 34424219
- KLF4 (KLF transcription factor 4): ExTRI2; PMID 36948613
- LCP2 (lymphocyte cytosolic protein 2): ExTRI2; PMID 15358227
- LEP (leptin): ExTRI2; PMID 24681953
- MAP3K10 (mitogen-activated protein kinase kinase kinase 10): ExTRI2; PMID 14764533
- MAPK8 (mitogen-activated protein kinase 8): GEREDB; PMID 19665449
- MDM2 (MDM2 proto-oncogene): ExTRI2; PMID 28005077
- MET (MET proto-oncogene, receptor tyrosine kinase): TFactS
- MIR17HG (miR-17-92a-1 cluster host gene): ExTRI2; PMID 34078871
- NCAM2 (neural cell adhesion molecule 2): ExTRI2; PMID 16840779
- NDRG1 (N-myc downstream regulated 1): ExTRI2; PMID 24497979
- NEUROD1 (neuronal differentiation 1): ExTRI2; PMID 36078069
- NPY1R (neuropeptide Y receptor Y1): ExTRI2; PMID 24681953
- NPY5R (neuropeptide Y receptor Y5): ExTRI2; PMID 24681953
- NTRK1 (neurotrophic receptor tyrosine kinase 1): GEREDB; PMID 15702476
- OLFML1 (olfactomedin like 1): ExTRI2; PMID 29749505
- PAGR1 (PAXIP1 associated glutamate rich protein 1): ExTRI2; PMID 16155412, 10068671
- PDE4B (phosphodiesterase 4B): ExTRI2; PMID 23451206, 3586580
- PIK3C2B (phosphatidylinositol-4-phosphate 3-kinase catalytic subunit type 2 beta): ExTRI2; PMID 23606725
- PIK3CA (phosphatidylinositol-4,5-bisphosphate 3-kinase catalytic subunit alpha): ExTRI2; PMID 24469394
- PIK3R1 (phosphoinositide-3-kinase regulatory subunit 1): ExTRI2; PMID 24469394
- PLEK2 (pleckstrin 2): ExTRI2; PMID 36719747, 29202466, 33941818
- POMC (proopiomelanocortin): ExTRI2; PMID 31494175
- PRKAG2 (protein kinase AMP-activated non-catalytic subunit gamma 2): ExTRI2; PMID 23606725
- PTK2 (protein tyrosine kinase 2): ExTRI2; PMID 19290007
- RAG2 (recombination activating 2): ExTRI2; PMID 22581861
- RAP1A (RAP1A, member of RAS oncogene family): ExTRI2; PMID 11167825
- RNMT (RNA guanine-7 methyltransferase): TFactS
- SIRPA (signal regulatory protein alpha): ExTRI2; PMID 34499622
- SLC27A2 (solute carrier family 27 member 2): ExTRI2; PMID 30996346
- SLC2A1 (solute carrier family 2 member 1): ExTRI2; PMID 22408261
- SP1 (Sp1 transcription factor): TRRUST; PMID 17922009
- SPIN2A (spindlin family member 2A): TFactS
- SSH2 (slingshot protein phosphatase 2): ExTRI2; PMID 24497979
- SST (somatostatin): ExTRI2; PMID 15796771
- STAT4 (signal transducer and activator of transcription 4): ExTRI2; PMID 25485578
- STK11 (serine/threonine kinase 11): ExTRI2, TRRUST; PMID 24913037
- TNFRSF4 (TNF receptor superfamily member 4): ExTRI2; PMID 22496812
- TNFRSF9 (TNF receptor superfamily member 9): ExTRI2; PMID 16585578
- TWIST1 (twist family bHLH transcription factor 1): ExTRI2; PMID 26362718
- VEGFC (vascular endothelial growth factor C): ExTRI2; PMID 24681953
- ZNF395 (zinc finger protein 395): TFactS
